A KEGG ortholog group

Pathways
  Fructose and mannose metabolism (map00051)
  Metabolic pathways (map01100)
  Microbial metabolism in diverse environments (map01120)

This ortholog is L-fucose mutarotase.
KEGG ortholog K29028
EC: 5.1.3.29
